Type: synthetic organic, approved drug

Targets:
1. ribonucleotide reductase catalytic subunit M1 [RRM1] (inhibitor, inhibition; pIC50 6.0; human; PMID 7048062)
2. ribonucleotide reductase regulatory subunit M2 [RRM2] (inhibitor, inhibition; pIC50 6.0; human; PMID 7048062)

Ligand: fludarabine